L-arginine degradation via ADI pathway in Chromobacterium violaceum (strain ATCC 12472 / DSM 30191 / JCM 1249 / CCUG 213 / NBRC 12614 / NCIMB 9131 / NCTC 9757 / MK)

Class: Amino-acid degradation

Sub-pathway: carbamoyl phosphate from L-arginine
Step 1 of 2: Arginine deiminase, gene arcA (CV_3782), UniProt Q7NRJ9, EC 3.5.3.6
  L-arginine + H2O = L-citrulline + NH4(+) [RHEA:19597]
  Location: Cytoplasm
  Evidence for the pathway: by sequence model
Step 2 of 2: Ornithine carbamoyltransferase, catabolic, gene arcB (CV_3781), UniProt Q7NRK0, EC 2.1.3.3
  carbamoyl phosphate + L-ornithine = L-citrulline + phosphate + H(+) [RHEA:19513]
  Location: Cytoplasm
  Function: Reversibly catalyzes the transfer of the carbamoyl group from carbamoyl phosphate (CP) to the N(epsilon) atom of ornithine (ORN) to produce L-citrulline.
  Evidence for the pathway: by sequence model
